uinh (ZFIN:ZDB-GENE-150701-4)
GO-CAM causal activity model. Organism: Danio rerio.

Annotated activities:
- ZDB-GENE-150701-4 acts causally upstream of or within habituation [PMID 25754827]